One subsystem of OptFlux repository model iOD907, a genome-scale metabolic model of Kluyveromyces lactis NRRL Y-1140: 760 reactions and 262 genes (part 2 of 8).

- C00003 NAD+ [extracellular] ⇌ C00003 NAD+ [cytoplasmic]. T01315 C9 (1.0NAD+(EXTR)<=>1.0NAD+(CYTO)), encoded by KLLA0D07073g or KLLA0D15015g or KLLA0E02817g or KLLA0E09703g or KLLA0E15445g or KLLA0F04697g.
- C00020 AMP [extracellular] + C00002 ATP [cytoplasmic] + C00001 H2O [cytoplasmic] → C00009 Orthophosphate [cytoplasmic] + C00008 ADP [cytoplasmic] + C00020 AMP [cytoplasmic]. T02699 0 0 2457 0 0 C7 (1.0AMP(EXTR)+1.0ATP(CYTO)+1.0H2O(CYTO)=>1.0Orthophosphate(CYTO)+1.0ADP(CYTO)+1.0AMP(CYTO)), encoded by KLLA0D03476g.
- C00020 AMP [cytoplasmic] + C00002 ATP [cytoplasmic] + C00001 H2O [cytoplasmic] → C00009 Orthophosphate [cytoplasmic] + C00008 ADP [cytoplasmic] + C00020 AMP [extracellular]. T02578 0 0 2457 0 0 C7 (1.0AMP(CYTO)+1.0ATP(CYTO)+1.0H2O(CYTO)=>1.0Orthophosphate(CYTO)+1.0ADP(CYTO)+1.0AMP(EXTR)), encoded by KLLA0D04554g or KLLA0F21692g.
- C00020 AMP [extracellular] ⇌ C00020 AMP [cytoplasmic]. T01918 268 C9 (1.0AMP(EXTR)<=>1.0AMP(CYTO)), encoded by GRP78_KLLA0D09559g or KLLA0E15423g or KLLA0F15862g.
- C00020 AMP [extracellular] + C00080 H+ [cytoplasmic] ⇌ C00020 AMP [cytoplasmic] + C00080 H+ [extracellular]. T01292 C7 (1.0AMP(EXTR)+1.0H+(CYTO)<=>1.0AMP(CYTO)+1.0H+(EXTR)), encoded by AAC_KLLA0E12365g or KLLA0A04631g or KLLA0B00352g or KLLA0B06798g or KLLA0B12826g or KLLA0C18931g or KLLA0D07073g or KLLA0D15015g or KLLA0D19941g or KLLA0E02817g or KLLA0E03829g or KLLA0E09637g or KLLA0E09879g or KLLA0E15445g or KLLA0E24113g or KLLA0F03311g or KLLA0F04697g or KLLA0F13684g or KLLA0F17776g or KLLA0F18106g.
- C00407 L-Isoleucine [extracellular] + C00080 H+ [extracellular] → C00407 L-Isoleucine [cytoplasmic] + C00080 H+ [cytoplasmic]. T00885 C7 (1.0L-Isoleucine(EXTR)+1.0H+(EXTR)=>1.0L-Isoleucine(CYTO)+1.0H+(CYTO)), encoded by KLLA0D09779g or KLLA0F04125g or KLLA0F04257g.
- C05828_Methylimidazoleacetic acid_C6H8N2O2 [cytoplasmic] + C00080 H+ [extracellular] ⇌ C05828_Methylimidazoleacetic acid_C6H8N2O2 [extracellular] + C00080 H+ [cytoplasmic]. T00714 601 0 C7 (1.0Methylimidazoleaceticacid(CYTO)+1.0H+(EXTR)<=>1.0Methylimidazoleaceticacid(EXTR)+1.0H+(CYTO)), encoded by KLLA0A04631g or KLLA0A10439g or KLLA0B00352g or KLLA0B06798g or KLLA0C18931g or KLLA0C19272g or KLLA0D12606g or KLLA0D19941g or KLLA0E03829g or KLLA0E09637g or KLLA0E09879g or KLLA0E14609g or KLLA0E24113g or KLLA0F03311g or KLLA0F13684g or KLLA0F17776g or KLLA0F18106g.
- C00148 L-Proline [extracellular] + C00080 H+ [cytoplasmic] ⇌ C00148 L-Proline [cytoplasmic] + C00080 H+ [extracellular]. T01530 C7 (1.0L-Proline(EXTR)+1.0H+(CYTO)<=>1.0L-Proline(CYTO)+1.0H+(EXTR)), encoded by KLLA0A04631g or KLLA0A06886g or KLLA0A06930g or KLLA0B00352g or KLLA0B06798g or KLLA0B13233g or KLLA0C18931g or KLLA0D19941g or KLLA0E03829g or KLLA0E09637g or KLLA0E09879g or KLLA0E16281g or KLLA0E24113g or KLLA0F03311g or KLLA0F07645g or KLLA0F13684g or KLLA0F17776g or KLLA0F18106g.
- C00123 L-Leucine [extracellular] + C00080 H+ [extracellular] → C00123 L-Leucine [cytoplasmic] + C00080 H+ [cytoplasmic]. T00886 C7 (1.0L-Leucine(EXTR)+1.0H+(EXTR)=>1.0L-Leucine(CYTO)+1.0H+(CYTO)), encoded by KLLA0A06666g or KLLA0A06886g or KLLA0A06930g or KLLA0A10813g or KLLA0A11770g or KLLA0B00385g or KLLA0B06776g or KLLA0B09922g or KLLA0B13233g or KLLA0B14685g or KLLA0C01606g or KLLA0C02277g or KLLA0C02343g or KLLA0C02365g or KLLA0C13277g or KLLA0C15521g or KLLA0C15873g or KLLA0D09779g or KLLA0D16830g or KLLA0E00507g or KLLA0E06931g or KLLA0E08559g or KLLA0E12959g or KLLA0E13795g or KLLA0E14675g or KLLA0E16281g or KLLA0E24993g or KLLA0F01012g or KLLA0F04125g or KLLA0F04257g or KLLA0F23419g or KLLA0F27093g.
- C00079 L-Phenylalanine [extracellular] + C00080 H+ [cytoplasmic] ⇌ C00079 L-Phenylalanine [cytoplasmic] + C00080 H+ [extracellular]. T01529 C7 (1.0L-Phenylalanine(EXTR)+1.0H+(CYTO)<=>1.0L-Phenylalanine(CYTO)+1.0H+(EXTR)), encoded by KLLA0A04631g or KLLA0A06886g or KLLA0A06930g or KLLA0B00352g or KLLA0B06798g or KLLA0B13233g or KLLA0C18931g or KLLA0D19941g or KLLA0E03829g or KLLA0E09637g or KLLA0E09879g or KLLA0E16281g or KLLA0E24113g or KLLA0F03311g or KLLA0F07645g or KLLA0F13684g or KLLA0F17776g or KLLA0F18106g.
- C00148 L-Proline [extracellular] + C00080 H+ [extracellular] → C00148 L-Proline [cytoplasmic] + C00080 H+ [cytoplasmic]. T00890 C7 (1.0L-Proline(EXTR)+1.0H+(EXTR)=>1.0L-Proline(CYTO)+1.0H+(CYTO)), encoded by KLLA0A06666g or KLLA0A06886g or KLLA0A06930g or KLLA0A10813g or KLLA0A11770g or KLLA0B00385g or KLLA0B06776g or KLLA0B09922g or KLLA0B13233g or KLLA0B14685g or KLLA0C01606g or KLLA0C02277g or KLLA0C02343g or KLLA0C02365g or KLLA0C13277g or KLLA0C15521g or KLLA0C15873g or KLLA0D16830g or KLLA0E00507g or KLLA0E06931g or KLLA0E08559g or KLLA0E12959g or KLLA0E13795g or KLLA0E14675g or KLLA0E16281g or KLLA0E24993g or KLLA0F01012g or KLLA0F04125g or KLLA0F04257g or KLLA0F23419g or KLLA0F27093g.
- C00152 L-Asparagine [extracellular] + C00080 H+ [cytoplasmic] ⇌ C00152 L-Asparagine [cytoplasmic] + C00080 H+ [extracellular]. T01525 C7 (1.0L-Asparagine(EXTR)+1.0H+(CYTO)<=>1.0L-Asparagine(CYTO)+1.0H+(EXTR)), encoded by KLLA0A04631g or KLLA0A06886g or KLLA0A06930g or KLLA0B00352g or KLLA0B06798g or KLLA0B13233g or KLLA0C18931g or KLLA0D19941g or KLLA0E03829g or KLLA0E09637g or KLLA0E09879g or KLLA0E16281g or KLLA0E24113g or KLLA0F03311g or KLLA0F07645g or KLLA0F13684g or KLLA0F17776g or KLLA0F18106g.
- C00041 L-Alanine [extracellular] + C00080 H+ [extracellular] → C00041 L-Alanine [cytoplasmic] + C00080 H+ [cytoplasmic]. T00881 C7 (1.0L-Alanine(EXTR)+1.0H+(EXTR)=>1.0L-Alanine(CYTO)+1.0H+(CYTO)), encoded by KLLA0A06666g or KLLA0A06886g or KLLA0A06930g or KLLA0A10813g or KLLA0A11770g or KLLA0B00385g or KLLA0B06776g or KLLA0B09922g or KLLA0B13233g or KLLA0B14685g or KLLA0C01606g or KLLA0C02277g or KLLA0C02343g or KLLA0C02365g or KLLA0C13277g or KLLA0C15521g or KLLA0C15873g or KLLA0D16830g or KLLA0E00507g or KLLA0E06931g or KLLA0E08559g or KLLA0E12959g or KLLA0E13795g or KLLA0E14675g or KLLA0E16281g or KLLA0E24993g or KLLA0F01012g or KLLA0F04125g or KLLA0F04257g or KLLA0F23419g or KLLA0F27093g.
- C00263 L-Homoserine [cytoplasmic] + C00080 H+ [extracellular] ⇌ C00263 L-Homoserine [extracellular] + C00080 H+ [cytoplasmic]. T00489 C7 (1.0L-Homoserine(CYTO)+1.0H+(EXTR)<=>1.0L-Homoserine(EXTR)+1.0H+(CYTO)), encoded by KLLA0B06798g or KLLA0E24113g or KLLA0F03311g.
- C00078 L-Tryptophan [extracellular] + C00080 H+ [cytoplasmic] ⇌ C00078 L-Tryptophan [cytoplasmic] + C00080 H+ [extracellular]. T01503 C7 (1.0L-Tryptophan(EXTR)+1.0H+(CYTO)<=>1.0L-Tryptophan(CYTO)+1.0H+(EXTR)), encoded by KLLA0A04631g or KLLA0A06886g or KLLA0A06930g or KLLA0B00352g or KLLA0B06798g or KLLA0B13233g or KLLA0C18931g or KLLA0D19941g or KLLA0E00507g or KLLA0E03829g or KLLA0E09637g or KLLA0E09879g or KLLA0E16281g or KLLA0E24113g or KLLA0F03311g or KLLA0F07645g or KLLA0F13684g or KLLA0F17776g or KLLA0F18106g.
- C00487 Carnitine [extracellular] + C00080 H+ [extracellular] → C00487 Carnitine [cytoplasmic] + C00080 H+ [cytoplasmic]. T01416 C7 (1.0Carnitine(EXTR)+1.0H+(EXTR)=>1.0Carnitine(CYTO)+1.0H+(CYTO)), encoded by KLLA0A06886g or KLLA0A06930g or KLLA0A10813g or KLLA0A11770g or KLLA0B06776g or KLLA0B09922g or KLLA0B14685g or KLLA0C01606g or KLLA0C02343g or KLLA0C02365g or KLLA0C15873g or KLLA0D16830g or KLLA0E16281g or KLLA0F01012g or KLLA0F23419g or KLLA0F27093g.
- C00314 Pyridoxine [cytoplasmic] + C00080 H+ [extracellular] ⇌ C00314 Pyridoxine [extracellular] + C00080 H+ [cytoplasmic]. T00436 C7 (1.0Pyridoxine(CYTO)+1.0H+(EXTR)<=>1.0Pyridoxine(EXTR)+1.0H+(CYTO)), encoded by KLLA0E03829g or KLLA0E09637g or KLLA0F18106g.
- C00546 Methylglyoxal [cytoplasmic] + C00080 H+ [extracellular] ⇌ C00546 Methylglyoxal [extracellular] + C00080 H+ [cytoplasmic]. T00443 C7 (1.0Methylglyoxal(CYTO)+1.0H+(EXTR)<=>1.0Methylglyoxal(EXTR)+1.0H+(CYTO)), encoded by KLLA0B06798g or KLLA0E03829g or KLLA0E24113g or KLLA0F18106g.
- C05684 Selenite [extracellular] + C00080 H+ [extracellular] ⇌ C05684 Selenite [cytoplasmic] + C00080 H+ [cytoplasmic]. T00824 C7 (1.0Selenite(EXTR)+1.0H+(EXTR)<=>1.0Selenite(CYTO)+1.0H+(CYTO)), encoded by KLLA0A01694g or KLLA0C12309g.
- C00123 L-Leucine [extracellular] + C00080 H+ [cytoplasmic] ⇌ C00123 L-Leucine [cytoplasmic] + C00080 H+ [extracellular]. T01527 C7 (1.0L-Leucine(EXTR)+1.0H+(CYTO)<=>1.0L-Leucine(CYTO)+1.0H+(EXTR)), encoded by KLLA0A06886g or KLLA0A06930g or KLLA0B13233g or KLLA0E00507g or KLLA0E16281g or KLLA0F07645g.
- C00956 L-2-Aminoadipate [extracellular] + C00080 H+ [extracellular] → C00956 L-2-Aminoadipate [cytoplasmic] + C00080 H+ [cytoplasmic]. T01405 1 0 C7 (1.0L-2-Aminoadipate(EXTR)+1.0H+(EXTR)=>1.0L-2-Aminoadipate(CYTO)+1.0H+(CYTO)), encoded by KLLA0A06886g or KLLA0A06930g or KLLA0A10813g or KLLA0A11770g or KLLA0B06776g or KLLA0B09922g or KLLA0B14685g or KLLA0C01606g or KLLA0C02343g or KLLA0C02365g or KLLA0C15873g or KLLA0D16830g or KLLA0E16281g or KLLA0F01012g or KLLA0F23419g or KLLA0F27093g.
- C00065 L-Serine [extracellular] + C00080 H+ [cytoplasmic] ⇌ C00065 L-Serine [cytoplasmic] + C00080 H+ [extracellular]. T01488 C7 (1.0L-Serine(EXTR)+1.0H+(CYTO)<=>1.0L-Serine(CYTO)+1.0H+(EXTR)), encoded by KLLA0A06930g or KLLA0B13233g or KLLA0E00507g or KLLA0E16281g or KLLA0F07645g.
- C00019 S-Adenosyl-L-methionine [extracellular] + C00080 H+ [extracellular] → C00019 S-Adenosyl-L-methionine [cytoplasmic] + C00080 H+ [cytoplasmic]. T01408 C7 (1.0S-Adenosyl-L-methionine(EXTR)+1.0H+(EXTR)=>1.0S-Adenosyl-L-methionine(CYTO)+1.0H+(CYTO)), encoded by KLLA0A06886g or KLLA0A06930g or KLLA0A10813g or KLLA0A11770g or KLLA0B06776g or KLLA0B09922g or KLLA0B14685g or KLLA0C01606g or KLLA0C02343g or KLLA0C02365g or KLLA0C15873g or KLLA0D16830g or KLLA0E16281g or KLLA0F01012g or KLLA0F23419g or KLLA0F27093g.
- C00407 L-Isoleucine [extracellular] + C00080 H+ [cytoplasmic] ⇌ C00407 L-Isoleucine [cytoplasmic] + C00080 H+ [extracellular]. T01526 C7 (1.0L-Isoleucine(EXTR)+1.0H+(CYTO)<=>1.0L-Isoleucine(CYTO)+1.0H+(EXTR)), encoded by KLLA0A06886g or KLLA0A06930g or KLLA0A11770g or KLLA0B13233g or KLLA0E00507g or KLLA0E16281g or KLLA0F07645g.
- C00025 L-Glutamate [extracellular] + C00080 H+ [extracellular] → C00025 L-Glutamate [cytoplasmic] + C00080 H+ [cytoplasmic]. T01406 C7 (1.0L-Glutamate(EXTR)+1.0H+(EXTR)=>1.0L-Glutamate(CYTO)+1.0H+(CYTO)), encoded by KLLA0A06886g or KLLA0A06930g or KLLA0A10813g or KLLA0A11770g or KLLA0B06776g or KLLA0B09922g or KLLA0B14685g or KLLA0C01606g or KLLA0C02277g or KLLA0C02343g or KLLA0C02365g or KLLA0C15873g or KLLA0D16830g or KLLA0E06931g or KLLA0E08559g or KLLA0E16281g or KLLA0F01012g or KLLA0F23419g or KLLA0F27093g.
- C00002 ATP [cytoplasmic] + C00001 H2O [cytoplasmic] + C00025 L-Glutamate [cytoplasmic] → C00009 Orthophosphate [cytoplasmic] + C00008 ADP [cytoplasmic] + C00025 L-Glutamate [extracellular]. T02578 0 0 2392 0 0 C7 (1.0ATP(CYTO)+1.0H2O(CYTO)+1.0L-Glutamate(CYTO)=>1.0Orthophosphate(CYTO)+1.0ADP(CYTO)+1.0L-Glutamate(EXTR)), encoded by KLLA0D04554g or KLLA0F21692g.
- C00002 ATP [cytoplasmic] + C00001 H2O [cytoplasmic] + C00025 L-Glutamate [extracellular] → C00009 Orthophosphate [cytoplasmic] + C00008 ADP [cytoplasmic] + C00025 L-Glutamate [cytoplasmic]. T02699 0 0 2392 0 0 C7 (1.0ATP(CYTO)+1.0H2O(CYTO)+1.0L-Glutamate(EXTR)=>1.0Orthophosphate(CYTO)+1.0ADP(CYTO)+1.0L-Glutamate(CYTO)), encoded by KLLA0D03476g.
- C00025 L-Glutamate [mitochondrial] ⇌ C00025 L-Glutamate [cytoplasmic]. T00016 3238 C4 (1.0L-Glutamate(MITO)<=>1.0L-Glutamate(CYTO)), encoded by KLLA0E15423g.
- C00097 L-Cysteine [extracellular] + C00025 L-Glutamate [cytoplasmic] ⇌ C00097 L-Cysteine [cytoplasmic] + C00025 L-Glutamate [extracellular]. T01492 C7 (1.0L-Cysteine(EXTR)+1.0L-Glutamate(CYTO)<=>1.0L-Cysteine(CYTO)+1.0L-Glutamate(EXTR)), encoded by KLLA0B13233g or KLLA0E00507g or KLLA0F07645g.
- C00025 L-Glutamate [cytoplasmic] + C00080 H+ [extracellular] ⇌ C00025 L-Glutamate [extracellular] + C00080 H+ [cytoplasmic]. T00488 C7 (1.0L-Glutamate(CYTO)+1.0H+(EXTR)<=>1.0L-Glutamate(EXTR)+1.0H+(CYTO)), encoded by KLLA0B06798g or KLLA0B13233g or KLLA0E00507g or KLLA0E24113g or KLLA0F03311g or KLLA0F07645g.
- C00025 L-Glutamate [cytoplasmic] ⇌ C00025 L-Glutamate [extracellular]. T00016 3238 C9 (1.0L-Glutamate(CYTO)<=>1.0L-Glutamate(EXTR)), encoded by GRP78_KLLA0D09559g or KLLA0E15423g.
- C00025 L-Glutamate [extracellular] + C00080 H+ [extracellular] ⇌ C00025 L-Glutamate [cytoplasmic] + C00080 H+ [cytoplasmic]. T01210 C7 (1.0L-Glutamate(EXTR)+1.0H+(EXTR)<=>1.0L-Glutamate(CYTO)+1.0H+(CYTO)), encoded by AAC_KLLA0E12365g or KLLA0A04631g or KLLA0B00352g or KLLA0B06798g or KLLA0B12826g or KLLA0C18931g or KLLA0D04950g or KLLA0D07073g or KLLA0D19941g or KLLA0E03829g or KLLA0E08911g or KLLA0E09637g or KLLA0E09879g or KLLA0E24113g or KLLA0F03311g or KLLA0F13684g or KLLA0F17776g or KLLA0F18106g.
- C00025 L-Glutamate [cytoplasmic] → C00025 L-Glutamate [extracellular]. T00129 16 C7 (1.0L-Glutamate(CYTO)=>1.0L-Glutamate(EXTR)), encoded by KLLA0A03883g or KLLA0A10681g or KLLA0C13233g or KLLA0C15961g or KLLA0E21759g or KLLA0F19448g.
- C00134 Putrescine [cytoplasmic] + C00080 H+ [extracellular] ⇌ C00134 Putrescine [extracellular] + C00080 H+ [cytoplasmic]. T01465 C7 (1.0Putrescine(CYTO)+1.0H+(EXTR)<=>1.0Putrescine(EXTR)+1.0H+(CYTO)), encoded by KLLA0A06666g or KLLA0B06798g or KLLA0B13233g or KLLA0E03829g or KLLA0E24113g or KLLA0F18106g.
- C00315 Spermidine [cytoplasmic] + C00080 H+ [extracellular] ⇌ C00315 Spermidine [extracellular] + C00080 H+ [cytoplasmic]. T01466 C7 (1.0Spermidine(CYTO)+1.0H+(EXTR)<=>1.0Spermidine(EXTR)+1.0H+(CYTO)), encoded by KLLA0A06666g or KLLA0B06798g or KLLA0E03829g or KLLA0E24113g or KLLA0F18106g.
- C00750 Spermine [extracellular] + C00080 H+ [cytoplasmic] ⇌ C00750 Spermine [cytoplasmic] + C00080 H+ [extracellular]. T01467 C7 (1.0Spermine(EXTR)+1.0H+(CYTO)<=>1.0Spermine(CYTO)+1.0H+(EXTR)), encoded by KLLA0A06666g or KLLA0B06798g or KLLA0E03829g or KLLA0E24113g or KLLA0F18106g.
- C00315 Spermidine [extracellular] + C00080 H+ [extracellular] → C00315 Spermidine [cytoplasmic] + C00080 H+ [cytoplasmic]. T01409 C7 (1.0Spermidine(EXTR)+1.0H+(EXTR)=>1.0Spermidine(CYTO)+1.0H+(CYTO)), encoded by KLLA0A06886g or KLLA0A06930g or KLLA0A10813g or KLLA0A11770g or KLLA0B00385g or KLLA0B06776g or KLLA0B09922g or KLLA0B14685g or KLLA0C01606g or KLLA0C02343g or KLLA0C02365g or KLLA0C15521g or KLLA0C15873g or KLLA0D16830g or KLLA0E12959g or KLLA0E14675g or KLLA0E16281g or KLLA0E24993g or KLLA0F01012g or KLLA0F23419g or KLLA0F27093g.
- C00378 Thiamine [extracellular] + C00080 H+ [extracellular] ⇌ C00378 Thiamine [cytoplasmic] + C00080 H+ [cytoplasmic]. T01468 C7 (1.0Thiamine(EXTR)+1.0H+(EXTR)<=>1.0Thiamine(CYTO)+1.0H+(CYTO)), encoded by KLLA0B00385g or KLLA0C15521g or KLLA0D00550g or KLLA0D03454g or KLLA0E05479g or KLLA0E12959g or KLLA0E14675g or KLLA0E24993g.
- C00250 Pyridoxal [cytoplasmic] + C00080 H+ [extracellular] ⇌ C00250 Pyridoxal [extracellular] + C00080 H+ [cytoplasmic]. T00434 C7 (1.0Pyridoxal(CYTO)+1.0H+(EXTR)<=>1.0Pyridoxal(EXTR)+1.0H+(CYTO)), encoded by KLLA0E03829g or KLLA0E09637g or KLLA0F18106g.
- C00534 Pyridoxamine [cytoplasmic] + C00080 H+ [extracellular] ⇌ C00534 Pyridoxamine [extracellular] + C00080 H+ [cytoplasmic]. T00435 C7 (1.0Pyridoxamine(CYTO)+1.0H+(EXTR)<=>1.0Pyridoxamine(EXTR)+1.0H+(CYTO)), encoded by KLLA0E03829g or KLLA0E09637g or KLLA0F18106g.
- C00010 CoA [cytoplasmic] + C00080 H+ [mitochondrial] ⇌ C00010 CoA [mitochondrial] + C00080 H+ [cytoplasmic]. T01203 C4 (1.0CoA(CYTO)+1.0H+(MITO)<=>1.0CoA(MITO)+1.0H+(CYTO)), encoded by AAC_KLLA0E12365g or KLLA0D07073g or KLLA0D14036g or KLLA0D15015g or KLLA0E02817g or KLLA0E15445g or KLLA0F04697g or LEU5_KLULA_KLLA0E18701g.
- C00049 L-Aspartate [cytoplasmic] + C00080 H+ [extracellular] ⇌ C00049 L-Aspartate [extracellular] + C00080 H+ [cytoplasmic]. T00487 C7 (1.0L-Aspartate(CYTO)+1.0H+(EXTR)<=>1.0L-Aspartate(EXTR)+1.0H+(CYTO)), encoded by KLLA0B06798g or KLLA0B13233g or KLLA0E00507g or KLLA0E24113g or KLLA0F03311g or KLLA0F07645g.
- C00059 Sulfate [extracellular] + C00080 H+ [cytoplasmic] ⇌ C00059 Sulfate [cytoplasmic] + C00080 H+ [extracellular]. T01220 C9 (1.0Sulfate(EXTR)+1.0H+(CYTO)<=>1.0Sulfate(CYTO)+1.0H+(EXTR)), encoded by AAC_KLLA0E12365g or KLLA0B12826g or KLLA0D07073g or KLLA0D15015g or KLLA0E09703g or KLLA0F04697g.
- C00314 Pyridoxine [extracellular] + C00080 H+ [extracellular] → C00314 Pyridoxine [cytoplasmic] + C00080 H+ [cytoplasmic]. T01645 C7 (1.0Pyridoxine(EXTR)+1.0H+(EXTR)=>1.0Pyridoxine(CYTO)+1.0H+(CYTO)), encoded by KLLA0C08283g or KLLA0D05060g.
- C00019 S-Adenosyl-L-methionine [extracellular] + C00080 H+ [cytoplasmic] ⇌ C00019 S-Adenosyl-L-methionine [cytoplasmic] + C00080 H+ [extracellular]. T01231 C9 (1.0S-Adenosyl-L-methionine(EXTR)+1.0H+(CYTO)<=>1.0S-Adenosyl-L-methionine(CYTO)+1.0H+(EXTR)), encoded by AAC_KLLA0E12365g or KLLA0B12826g or KLLA0D04950g or KLLA0D07073g or KLLA0D15015g or KLLA0E02817g or KLLA0E08911g or KLLA0E09703g or KLLA0E15445g or KLLA0F04697g.
- C05684 Selenite [extracellular] + C00080 H+ [extracellular] → C05684 Selenite [cytoplasmic] + C00080 H+ [cytoplasmic]. T01743 C7 (1.0Selenite(EXTR)+1.0H+(EXTR)=>1.0Selenite(CYTO)+1.0H+(CYTO)), encoded by KLLA0F06160g or PHO87_KLULA_KLLA0C03454g.
- C00320 Thiosulfate [extracellular] + C00080 H+ [cytoplasmic] ⇌ C00320 Thiosulfate [cytoplasmic] + C00080 H+ [extracellular]. T01217 C9 (1.0Thiosulfate(EXTR)+1.0H+(CYTO)<=>1.0Thiosulfate(CYTO)+1.0H+(EXTR)), encoded by AAC_KLLA0E12365g or KLLA0B12826g or KLLA0D07073g or KLLA0D15015g or KLLA0E09703g or KLLA0F04697g.
- C03150 Nicotinamide-beta-riboside [extracellular] + C00080 H+ [extracellular] → C03150 Nicotinamide-beta-riboside [cytoplasmic] + C00080 H+ [cytoplasmic]. T01652 C7 (1.0Nicotinamide-beta-riboside(EXTR)+1.0H+(EXTR)=>1.0Nicotinamide-beta-riboside(CYTO)+1.0H+(CYTO)), encoded by KLLA0D00550g or KLLA0D03454g or KLLA0E05479g.
- C00068_Thiamin diphosphate_C12H19N4O7P2S [extracellular] + C00080 H+ [cytoplasmic] ⇌ C00068_Thiamin diphosphate_C12H19N4O7P2S [cytoplasmic] + C00080 H+ [extracellular]. T01225 C9 (1.0Thiamindiphosphate(EXTR)+1.0H+(CYTO)<=>1.0Thiamindiphosphate(CYTO)+1.0H+(EXTR)), encoded by AAC_KLLA0E12365g or KLLA0B12826g or KLLA0D04950g or KLLA0D07073g or KLLA0D15015g or KLLA0E02817g or KLLA0E08911g or KLLA0E15445g or KLLA0F04697g.
- C02538_Estrone 3-sulfate_C18H22O5S [cytoplasmic] + C00080 H+ [extracellular] → C02538_Estrone 3-sulfate_C18H22O5S [extracellular] + C00080 H+ [cytoplasmic]. T02098 C7 (1.0Estrone3-sulfate(CYTO)+1.0H+(EXTR)=>1.0Estrone3-sulfate(EXTR)+1.0H+(CYTO)), encoded by KLLA0A06952g.
- C00378 Thiamine [cytoplasmic] + C00080 H+ [extracellular] ⇌ C00378 Thiamine [extracellular] + C00080 H+ [cytoplasmic]. T00716 102 0 C7 (1.0Thiamine(CYTO)+1.0H+(EXTR)<=>1.0Thiamine(EXTR)+1.0H+(CYTO)), encoded by KLLA0A04631g or KLLA0A10439g or KLLA0B06798g or KLLA0C19272g or KLLA0D12606g or KLLA0D19941g or KLLA0E03829g or KLLA0E09637g or KLLA0E09879g or KLLA0E14609g or KLLA0F13684g or KLLA0F17776g or KLLA0F18106g.
- C00860 L-Histidinol [cytoplasmic] + C00080 H+ [extracellular] ⇌ C00860 L-Histidinol [extracellular] + C00080 H+ [cytoplasmic]. T00716 433 0 C7 (1.0L-Histidinol(CYTO)+1.0H+(EXTR)<=>1.0L-Histidinol(EXTR)+1.0H+(CYTO)), encoded by KLLA0A04631g or KLLA0A10439g or KLLA0B06798g or KLLA0C19272g or KLLA0D12606g or KLLA0D19941g or KLLA0E03829g or KLLA0E09637g or KLLA0E09879g or KLLA0E14609g or KLLA0F13684g or KLLA0F17776g or KLLA0F18106g.
- C00033 Acetate [cytoplasmic] + C00080 H+ [extracellular] ⇌ C00033 Acetate [extracellular] + C00080 H+ [cytoplasmic]. T00715 C7 (1.0Acetate(CYTO)+1.0H+(EXTR)<=>1.0Acetate(EXTR)+1.0H+(CYTO)), encoded by KLLA0A04631g or KLLA0A10439g or KLLA0C19272g or KLLA0D19941g or KLLA0E09879g or KLLA0E14609g or KLLA0F13684g or KLLA0F17776g.
- C04751 1-(5-Phospho-D-ribosyl)-5-amino-4-imidazolecarboxylate [cytoplasmic] + C00080 H+ [extracellular] ⇌ C04751 1-(5-Phospho-D-ribosyl)-5-amino-4-imidazolecarboxylate [extracellular] + C00080 H+ [cytoplasmic]. T00716 136 0 C7 (1.01-(5-Phospho-D-ribosyl)-5-amino-4-imidazolecarboxylate(CYTO)+1.0H+(EXTR)<=>1.01-(5-Phospho-D-ribosyl)-5-amino-4-imidazolecarboxylate(EXTR)+1.0H+(CYTO)), encoded by KLLA0A04631g or KLLA0A10439g or KLLA0C19272g or KLLA0D19941g or KLLA0E09879g or KLLA0E14609g or KLLA0F13684g or KLLA0F17776g.
- C00022 Pyruvate [extracellular] + C00080 H+ [extracellular] ⇌ C00022 Pyruvate [cytoplasmic] + C00080 H+ [cytoplasmic]. T00265 C7 (1.0Pyruvate(EXTR)+1.0H+(EXTR)<=>1.0Pyruvate(CYTO)+1.0H+(CYTO)), encoded by KLLA0B00143g or KLLA0C00132g or KLLA0D00143g or KLLA0D20009g or KLLA0E00133g or KLLA0E16259g or KLLA0F00154g or KLLA0F10043g.
- C00792 D-Arginine [cytoplasmic] + C00080 H+ [extracellular] ⇌ C00792 D-Arginine [extracellular] + C00080 H+ [cytoplasmic]. T00644 1 0 C9 (1.0D-Arginine(CYTO)+1.0H+(EXTR)<=>1.0D-Arginine(EXTR)+1.0H+(CYTO)), encoded by AAC_KLLA0E12365g or KLLA0B12826g or KLLA0D04950g or KLLA0D07073g or KLLA0D15015g or KLLA0E02817g or KLLA0E09703g or KLLA0E15445g or KLLA0F04697g.
- C07108 Tamoxifen [cytoplasmic] + C00080 H+ [extracellular] ⇌ C07108 Tamoxifen [extracellular] + C00080 H+ [cytoplasmic]. T00714 2494 0 C7 (1.0Tamoxifen(CYTO)+1.0H+(EXTR)<=>1.0Tamoxifen(EXTR)+1.0H+(CYTO)), encoded by KLLA0A04631g or KLLA0B00352g or KLLA0B06798g or KLLA0C18931g or KLLA0C19272g or KLLA0D12606g or KLLA0D19941g or KLLA0E03829g or KLLA0E09637g or KLLA0E09879g or KLLA0E24113g or KLLA0F03311g or KLLA0F13684g or KLLA0F17776g or KLLA0F18106g.
- C01717_4-Hydroxy-2-quinolinecarboxylic acid_C10H7NO3 [cytoplasmic] + C00080 H+ [extracellular] ⇌ C01717_4-Hydroxy-2-quinolinecarboxylic acid_C10H7NO3 [extracellular] + C00080 H+ [cytoplasmic]. T00714 157 0 C7 (1.04-Hydroxy-2-quinolinecarboxylicacid(CYTO)+1.0H+(EXTR)<=>1.04-Hydroxy-2-quinolinecarboxylicacid(EXTR)+1.0H+(CYTO)), encoded by KLLA0A04631g or KLLA0B00352g or KLLA0B06798g or KLLA0C18931g or KLLA0C19272g or KLLA0D12606g or KLLA0D19941g or KLLA0E03829g or KLLA0E09637g or KLLA0E09879g or KLLA0E24113g or KLLA0F03311g or KLLA0F13684g or KLLA0F17776g or KLLA0F18106g.
- C02571 O-Acetylcarnitine [extracellular] + C00080 H+ [cytoplasmic] ⇌ C02571 O-Acetylcarnitine [cytoplasmic] + C00080 H+ [extracellular]. T01386 C9 (1.0O-Acetylcarnitine(EXTR)+1.0H+(CYTO)<=>1.0O-Acetylcarnitine(CYTO)+1.0H+(EXTR)), encoded by AAC_KLLA0E12365g or KLLA0B12826g or KLLA0D04950g or KLLA0D07073g or KLLA0D15015g or KLLA0E08911g or KLLA0E09703g or KLLA0E15445g or KLLA0F04697g.
- C02350 (S)(+)-Allantoin [extracellular] + C00080 H+ [extracellular] → C02350 (S)(+)-Allantoin [cytoplasmic] + C00080 H+ [cytoplasmic]. T01647 2 0 C7 (1.0(S)(+)-Allantoin(EXTR)+1.0H+(EXTR)=>1.0(S)(+)-Allantoin(CYTO)+1.0H+(CYTO)), encoded by KLLA0D00550g or KLLA0D03454g or KLLA0E05479g.
- C00515 D-Ornithine [extracellular] + C00080 H+ [cytoplasmic] ⇌ C00515 D-Ornithine [cytoplasmic] + C00080 H+ [extracellular]. T01394 2 0 C9 (1.0D-Ornithine(EXTR)+1.0H+(CYTO)<=>1.0D-Ornithine(CYTO)+1.0H+(EXTR)), encoded by AAC_KLLA0E12365g or KLLA0B12826g or KLLA0D04950g or KLLA0D07073g or KLLA0D15015g or KLLA0E02817g or KLLA0E09703g or KLLA0E15445g or KLLA0F04697g.
- C00299 Uridine [extracellular] + C00080 H+ [extracellular] → C00299 Uridine [cytoplasmic] + C00080 H+ [cytoplasmic]. T01649 C7 (1.0Uridine(EXTR)+1.0H+(EXTR)=>1.0Uridine(CYTO)+1.0H+(CYTO)), encoded by KLLA0D00550g or KLLA0D03454g or KLLA0E05479g.
- C00487 Carnitine [extracellular] + C00080 H+ [cytoplasmic] ⇌ C00487 Carnitine [cytoplasmic] + C00080 H+ [extracellular]. T01384 C9 (1.0Carnitine(EXTR)+1.0H+(CYTO)<=>1.0Carnitine(CYTO)+1.0H+(EXTR)), encoded by AAC_KLLA0E12365g or KLLA0B12826g or KLLA0D04950g or KLLA0D07073g or KLLA0D15015g or KLLA0E08911g or KLLA0E09703g or KLLA0E15445g or KLLA0F04697g.
- C01551 Allantoin [extracellular] + C00080 H+ [extracellular] → C01551 Allantoin [cytoplasmic] + C00080 H+ [cytoplasmic]. T01647 C7 (1.0Allantoin(EXTR)+1.0H+(EXTR)=>1.0Allantoin(CYTO)+1.0H+(CYTO)), encoded by KLLA0D00550g or KLLA0D03454g or KLLA0E05479g.
- C00158 Citrate [extracellular] + C00080 H+ [extracellular] + C00042 Succinate [cytoplasmic] ⇌ C00158 Citrate [cytoplasmic] + C00080 H+ [cytoplasmic] + C00042 Succinate [extracellular]. T01347 C9 (1.0Citrate(EXTR)+1.0H+(EXTR)+1.0Succinate(CYTO)<=>1.0Citrate(CYTO)+1.0H+(CYTO)+1.0Succinate(EXTR)), encoded by AAC_KLLA0E12365g or KLLA0B12826g or KLLA0D04950g or KLLA0D07073g or KLLA0D15015g or KLLA0E02817g or KLLA0E08911g or KLLA0E09703g or KLLA0E15445g or KLLA0F04697g.
- C00080 H+ [cytoplasmic] + C00135 L-Histidine [extracellular] ⇌ C00080 H+ [extracellular] + C00135 L-Histidine [cytoplasmic]. T01234 C7 (1.0H+(CYTO)+1.0L-Histidine(EXTR)<=>1.0H+(EXTR)+1.0L-Histidine(CYTO)), encoded by AAC_KLLA0E12365g or KLLA0A04631g or KLLA0A10439g or KLLA0B00352g or KLLA0B06798g or KLLA0B12826g or KLLA0B13233g or KLLA0C18931g or KLLA0C19272g or KLLA0D04950g or KLLA0D07073g or KLLA0D15015g or KLLA0D19941g or KLLA0E02817g or KLLA0E03829g or KLLA0E09637g or KLLA0E09703g or KLLA0E09879g or KLLA0E14609g or KLLA0E15445g or KLLA0E24113g or KLLA0F03311g or KLLA0F07645g or KLLA0F13684g or KLLA0F17776g or KLLA0F18106g.
- C00135 L-Histidine [extracellular] ⇌ C00135 L-Histidine [cytoplasmic]. T00748 2 C7 (1.0L-Histidine(EXTR)<=>1.0L-Histidine(CYTO)), encoded by KLLA0A04631g or KLLA0A10439g or KLLA0C00220g or KLLA0C18931g or KLLA0C19272g or KLLA0D19941g or KLLA0D19945g or KLLA0E09879g or KLLA0F13684g or KLLA0F17776g.
- C00002 ATP [cytoplasmic] + C00001 H2O [cytoplasmic] + C00135 L-Histidine [cytoplasmic] → C00009 Orthophosphate [cytoplasmic] + C00008 ADP [cytoplasmic] + C00135 L-Histidine [extracellular]. T02631 335 0 0 0 0 C7 (1.0ATP(CYTO)+1.0H2O(CYTO)+1.0L-Histidine(CYTO)=>1.0Orthophosphate(CYTO)+1.0ADP(CYTO)+1.0L-Histidine(EXTR)), encoded by KLLA0D03476g or KLLA0D04059g or KLLA0D04554g or KLLA0F21692g or MDL2_KLULA_KLLA0D00748g or STE6_KLULA_KLLA0B14256g or YBT1_KLULA_KLLA0E00529g or YCF1_KLULA_KLLA0F20075g.
- C00002 ATP [cytoplasmic] + C00001 H2O [cytoplasmic] + C00135 L-Histidine [extracellular] → C00009 Orthophosphate [cytoplasmic] + C00008 ADP [cytoplasmic] + C00135 L-Histidine [cytoplasmic]. T02699 0 0 909 0 0 C7 (1.0ATP(CYTO)+1.0H2O(CYTO)+1.0L-Histidine(EXTR)=>1.0Orthophosphate(CYTO)+1.0ADP(CYTO)+1.0L-Histidine(CYTO)), encoded by KLLA0D03476g.
- C00080 H+ [extracellular] + C00135 L-Histidine [extracellular] → C00080 H+ [cytoplasmic] + C00135 L-Histidine [cytoplasmic]. T00877 2 0 C7 (1.0H+(EXTR)+1.0L-Histidine(EXTR)=>1.0H+(CYTO)+1.0L-Histidine(CYTO)), encoded by KLLA0A06666g or KLLA0A06886g or KLLA0A06930g or KLLA0A10813g or KLLA0A11770g or KLLA0B00385g or KLLA0B06776g or KLLA0B09922g or KLLA0B13233g or KLLA0B14685g or KLLA0C01606g or KLLA0C02277g or KLLA0C02343g or KLLA0C02365g or KLLA0C13277g or KLLA0C15521g or KLLA0C15873g or KLLA0D16830g or KLLA0E00507g or KLLA0E06931g or KLLA0E08559g or KLLA0E12915g or KLLA0E12959g or KLLA0E13795g or KLLA0E14675g or KLLA0E16281g or KLLA0E24993g or KLLA0F01012g or KLLA0F23419g or KLLA0F27093g.
- C00124 D-Galactose [extracellular] + C00080 H+ [extracellular] ⇌ C00124 D-Galactose [cytoplasmic] + C00080 H+ [cytoplasmic]. T00133 9 0 C7 (1.0D-Galactose(EXTR)+1.0H+(EXTR)<=>1.0D-Galactose(CYTO)+1.0H+(CYTO)), encoded by FRT1_KLLA0E09021g or HGT1_KLLA0A11110g or KLLA0A03223g or KLLA0B00264g or KLLA0C12309g or KLLA0D00253g or KLLA0D00374g or KLLA0D05379g or KLLA0D19953g or KLLA0E00287g or KLLA0E01783g or KLLA0E03037g or KLLA0E06755g or KLLA0E14653g or KLLA0E20945g or KLLA0E25015g or KLLA0F05181g or KLLA0F06853g or KLLA0F26246g or LAC12_KLLA0B14861g or RAG1_KLLA0D13310g.
- C00257_D-Gluconic acid_C6H12O7 [extracellular] + C00080 H+ [extracellular] ⇌ C00257_D-Gluconic acid_C6H12O7 [cytoplasmic] + C00080 H+ [cytoplasmic]. T00166 C7 (1.0D-Gluconicacid(EXTR)+1.0H+(EXTR)<=>1.0D-Gluconicacid(CYTO)+1.0H+(CYTO)), encoded by FRT1_KLLA0E09021g or HGT1_KLLA0A11110g or KLLA0A03223g or KLLA0B00264g or KLLA0C12309g or KLLA0D00253g or KLLA0D00374g or KLLA0D05379g or KLLA0D19953g or KLLA0E00287g or KLLA0E01783g or KLLA0E03037g or KLLA0E06755g or KLLA0E14653g or KLLA0E20945g or KLLA0E25015g or KLLA0F05181g or KLLA0F06853g or KLLA0F26246g or LAC12_KLLA0B14861g or RAG1_KLLA0D13310g.
- C00080 H+ [cytoplasmic] + C00047 L-Lysine [extracellular] ⇌ C00080 H+ [extracellular] + C00047 L-Lysine [cytoplasmic]. T01235 C7 (1.0H+(CYTO)+1.0L-Lysine(EXTR)<=>1.0H+(EXTR)+1.0L-Lysine(CYTO)), encoded by AAC_KLLA0E12365g or KLLA0A04631g or KLLA0A06886g or KLLA0A06930g or KLLA0B00352g or KLLA0B06798g or KLLA0B12826g or KLLA0B13233g or KLLA0C18931g or KLLA0D04950g or KLLA0D07073g or KLLA0D15015g or KLLA0D19941g or KLLA0E02817g or KLLA0E03829g or KLLA0E09637g or KLLA0E09703g or KLLA0E09879g or KLLA0E15445g or KLLA0E16281g or KLLA0E24113g or KLLA0F03311g or KLLA0F07645g or KLLA0F13684g or KLLA0F17776g or KLLA0F18106g.
- C02348 (R)(-)-Allantoin [extracellular] + C00080 H+ [extracellular] → C02348 (R)(-)-Allantoin [cytoplasmic] + C00080 H+ [cytoplasmic]. T01647 1 0 C7 (1.0(R)(-)-Allantoin(EXTR)+1.0H+(EXTR)=>1.0(R)(-)-Allantoin(CYTO)+1.0H+(CYTO)), encoded by KLLA0D00550g or KLLA0D03454g or KLLA0E05479g.
- C00243 Lactose [extracellular] + C00080 H+ [extracellular] ⇌ C00243 Lactose [cytoplasmic] + C00080 H+ [cytoplasmic]. T00251 C7 (1.0Lactose(EXTR)+1.0H+(EXTR)<=>1.0Lactose(CYTO)+1.0H+(CYTO)), encoded by FRT1_KLLA0E09021g or HGT1_KLLA0A11110g or KLLA0A03223g or KLLA0B00264g or KLLA0C12309g or KLLA0D00253g or KLLA0D00374g or KLLA0E00287g or KLLA0E01783g or KLLA0E03037g or KLLA0E06755g or KLLA0E14653g or KLLA0E20945g or KLLA0E25015g or KLLA0F05181g or KLLA0F26246g or LAC12_KLLA0B14861g or RAG1_KLLA0D13310g.
- 2 C00080 H+ [cytoplasmic] → 2 C00080 H+ [extracellular]. T03098 C7 (2.0H+(CYTO)=>2.0H+(EXTR)), encoded by CYTB_KllafMp02.
- C00114 Choline [extracellular] + C00080 H+ [extracellular] → C00114 Choline [cytoplasmic] + C00080 H+ [cytoplasmic]. T00860 C7 (1.0Choline(EXTR)+1.0H+(EXTR)=>1.0Choline(CYTO)+1.0H+(CYTO)), encoded by KLLA0A06666g or KLLA0B00385g or KLLA0C15521g or KLLA0E12959g or KLLA0E14675g or KLLA0E24993g.
- C00002 ATP [cytoplasmic] + C00080 H+ [mitochondrial] ⇌ C00002 ATP [mitochondrial] + C00080 H+ [cytoplasmic]. T01224 C4 (1.0ATP(CYTO)+1.0H+(MITO)<=>1.0ATP(MITO)+1.0H+(CYTO)), encoded by AAC_KLLA0E12365g or KLLA0B11319g or KLLA0B12826g or KLLA0D04950g or KLLA0D07073g or KLLA0D15015g or KLLA0E02817g or KLLA0E08911g or KLLA0E15445g or KLLA0F04697g or LEU5_KLULA_KLLA0E18701g.
- C00114 Choline [extracellular] + C00080 H+ [cytoplasmic] ⇌ C00114 Choline [cytoplasmic] + C00080 H+ [extracellular]. T00393 C7 (1.0Choline(EXTR)+1.0H+(CYTO)<=>1.0Choline(CYTO)+1.0H+(EXTR)), encoded by KLLA0E03037g.
- C00250 Pyridoxal [extracellular] + C00080 H+ [extracellular] → C00250 Pyridoxal [cytoplasmic] + C00080 H+ [cytoplasmic]. T01643 C7 (1.0Pyridoxal(EXTR)+1.0H+(EXTR)=>1.0Pyridoxal(CYTO)+1.0H+(CYTO)), encoded by KLLA0C08283g or KLLA0D05060g.
- C00388 Histamine [extracellular] + C00080 H+ [cytoplasmic] ⇌ C00388 Histamine [cytoplasmic] + C00080 H+ [extracellular]. T00399 C7 (1.0Histamine(EXTR)+1.0H+(CYTO)<=>1.0Histamine(CYTO)+1.0H+(EXTR)), encoded by KLLA0A04631g or KLLA0A10439g or KLLA0C19272g or KLLA0D19941g or KLLA0E03037g or KLLA0E09879g or KLLA0E14609g or KLLA0F13684g or KLLA0F17776g.
- C00534 Pyridoxamine [extracellular] + C00080 H+ [extracellular] → C00534 Pyridoxamine [cytoplasmic] + C00080 H+ [cytoplasmic]. T01644 C7 (1.0Pyridoxamine(EXTR)+1.0H+(EXTR)=>1.0Pyridoxamine(CYTO)+1.0H+(CYTO)), encoded by KLLA0C08283g or KLLA0D05060g.
- C00014 NH3 [extracellular] + C00080 H+ [extracellular] ⇌ C00014 NH3 [cytoplasmic] + C00080 H+ [cytoplasmic]. T00009 C7 (1.0NH3(EXTR)+1.0H+(EXTR)<=>1.0NH3(CYTO)+1.0H+(CYTO)), encoded by KLLA0B11033g or KLLA0D07744g or KLLA0D07766g.
- C00014 NH3 [mitochondrial] ⇌ C00014 NH3 [cytoplasmic]. T NH3 C4 (1.0NH3(MITO)<=>1.0NH3(CYTO)), no gene assigned.
- C00014 NH3 [extracellular] ⇌ C00014 NH3 [cytoplasmic]. T00007 C7 (1.0NH3(EXTR)<=>1.0NH3(CYTO)), encoded by KLLA0A00242g or KLLA0B11033g or KLLA0D07744g or KLLA0D07766g or KLLA0E02905g or KLLA0E02927g or KLLA0E11881g.
- C00327 L-Citrulline [extracellular] + C00080 H+ [cytoplasmic] ⇌ C00327 L-Citrulline [cytoplasmic] + C00080 H+ [extracellular]. T01233 C7 (1.0L-Citrulline(EXTR)+1.0H+(CYTO)<=>1.0L-Citrulline(CYTO)+1.0H+(EXTR)), encoded by AAC_KLLA0E12365g or KLLA0A04631g or KLLA0B00352g or KLLA0B06798g or KLLA0B12826g or KLLA0C18931g or KLLA0D04950g or KLLA0D07073g or KLLA0D15015g or KLLA0D19941g or KLLA0E02817g or KLLA0E03829g or KLLA0E09637g or KLLA0E09703g or KLLA0E09879g or KLLA0E15445g or KLLA0E24113g or KLLA0F03311g or KLLA0F13684g or KLLA0F17776g or KLLA0F18106g.
- C00002 ATP [cytoplasmic] + C00001 H2O [cytoplasmic] + C00327 L-Citrulline [cytoplasmic] → C00009 Orthophosphate [cytoplasmic] + C00008 ADP [cytoplasmic] + C00327 L-Citrulline [extracellular]. T02578 0 0 2001 0 0 C7 (1.0ATP(CYTO)+1.0H2O(CYTO)+1.0L-Citrulline(CYTO)=>1.0Orthophosphate(CYTO)+1.0ADP(CYTO)+1.0L-Citrulline(EXTR)), encoded by KLLA0D04554g or KLLA0F21692g.
- C00002 ATP [cytoplasmic] + C00001 H2O [cytoplasmic] + C00327 L-Citrulline [extracellular] → C00009 Orthophosphate [cytoplasmic] + C00008 ADP [cytoplasmic] + C00327 L-Citrulline [cytoplasmic]. T02699 0 0 2001 0 0 C7 (1.0ATP(CYTO)+1.0H2O(CYTO)+1.0L-Citrulline(EXTR)=>1.0Orthophosphate(CYTO)+1.0ADP(CYTO)+1.0L-Citrulline(CYTO)), encoded by KLLA0D03476g.
- C00327 L-Citrulline [extracellular] + C00080 H+ [extracellular] → C00327 L-Citrulline [cytoplasmic] + C00080 H+ [cytoplasmic]. T01402 C7 (1.0L-Citrulline(EXTR)+1.0H+(EXTR)=>1.0L-Citrulline(CYTO)+1.0H+(CYTO)), encoded by KLLA0A06886g or KLLA0A06930g or KLLA0A10813g or KLLA0A11770g or KLLA0B06776g or KLLA0B09922g or KLLA0B14685g or KLLA0C01606g or KLLA0C02343g or KLLA0C02365g or KLLA0C15873g or KLLA0D16830g or KLLA0E16281g or KLLA0F01012g or KLLA0F23419g or KLLA0F27093g.
- C00153 Nicotinamide [cytoplasmic] + C00080 H+ [extracellular] ⇌ C00153 Nicotinamide [extracellular] + C00080 H+ [cytoplasmic]. T00714 2449 0 C7 (1.0Nicotinamide(CYTO)+1.0H+(EXTR)<=>1.0Nicotinamide(EXTR)+1.0H+(CYTO)), encoded by KLLA0A01694g or KLLA0A04631g or KLLA0B00352g or KLLA0B06798g or KLLA0C18931g or KLLA0C19272g or KLLA0D12606g or KLLA0D19941g or KLLA0E03829g or KLLA0E09637g or KLLA0E09879g or KLLA0E16259g or KLLA0E24113g or KLLA0F03311g or KLLA0F10043g or KLLA0F13684g or KLLA0F17776g or KLLA0F18106g.

Subsystem: Transporters pathway